MNXR206114: reaction in the MetaNetX namespace

Reaction: 2-demethylmenaquinol-8 (MNXM558) + NADP(+) (MNXM5) = NADPH (MNXM738702) + a 2-demethylmenaquinone (MNXM739528)
Not balanced or not checked.
Compounds:
- 2-demethylmenaquinol-8 (MNXM558; chebi:61873), C50H72O2, charge 0, SMILES CC(C)=CCC/C(C)=C/CC/C(C)=C/CC/C(C)=C/CC/C(C)=C/CC/C(C)=C/CC/C(C)=C/CC/C(C)=C/CC1=CC(O)=C2C=CC=CC2=C1O
- NADP(+) (MNXM5; chebi:58349), C21H25N7O17P3, charge -3, SMILES NC(=O)C1=CC=C[N+]([C@@H]2O[C@H](COP(=O)([O-])OP(=O)([O-])OC[C@H]3O[C@@H](N4C=NC5=C4N=CN=C5N)[C@H](OP(=O)([O-])[O-])[C@@H]3O)[C@@H](O)[C@H]2O)=C1
- NADPH (MNXM738702; chebi:57783), C21H26N7O17P3, charge -4, SMILES NC(=O)C1=CN([C@@H]2O[C@H](COP(=O)([O-])OP(=O)([O-])OC[C@H]3O[C@@H](N4C=NC5=C4N=CN=C5N)[C@H](OP(=O)([O-])[O-])[C@@H]3O)[C@@H](O)[C@H]2O)C=CC1
- a 2-demethylmenaquinone (MNXM739528; chebi:28192), C15H14O2, charge 0, SMILES CC(C)=CCC1=CC(=O)C2=CC=CC=C2C1=O

The same reaction in each source database:
- VMH NADPHQR4: Nicotinamide adenine dinucleotide phosphate - reduced + h + 2-Demethylmenaquinone 8 => Nicotinamide adenine dinucleotide phosphate + 2-Demethylmenaquinol 8
